Pathway figure: An extension of the Calvin pathway by the inclusion of an octulose phosphate shunt (vide infra)
Paper: A re-investigation of the path of carbon in photosynthesis utilizing GC/MS methodology. Unequivocal verification of the participation of octulose phosphates in the pathway. Ian L. Flanigan, et al. Photosynth Res. 2006 Nov;90(2):149-159. PMC1779625, F2

Caption: An extension of the Calvin pathway by the inclusion of an octulose phosphate shunt (vide infra). Each asterisk (*) represents a carbon atom labelled during one turn of the cycle. Sugar phosphates in red represent those participating in the octulose shunt. For explanation of abbreviations, see preceding paper
